A compound

## Reactions
- ATP + L-Arginine <=> Diphosphate + this compound (R12572, EC 6.2.1.63)
- this compound + Peptidyl-carrier protein <=> AMP + L-Arginyl-[pcp] (R12574, EC 6.2.1.63)

The compound described above: (L-Arginyl)adenylate
KEGG compound C22264
Also called: L-Arginyl-AMP; L-Arginyl-adenylate
